andrastin A
Mus musculus, Comparative Toxicogenomics Database, MeSH C100395

Interactions in context:
- andrastin A results in increased expression of and results in increased secretion of CSF2 protein (PMID 28535995)
- andrastin A results in increased expression of and results in increased secretion of TGFB1 protein (PMID 28535995)
- andrastin A results in increased expression of and results in increased secretion of TNF protein (PMID 28535995)
